Possible Homo sapiens genes, matched automatically to the figure's text: CGAS, TFAM, IRF3, TBK1

Caption: Schematic illustrations showing different nano-targeting systems achieving precise mitochondrial localization and killing tumor cells through mtDNA perturbation (a–b) and metabolism disruption (c–d). (a) Vir-ZM@TD mimicked herpesvirus infection to trigger innate immunity in tumor therapy. ATP-responsive DNAzymes cleaved TFAM mRNA, causing mtDNA stress [72]. (Reproduced with permission, copyright 2022, Wiley-VCH.) (b) MIDRS comprised DNA/Mg2+ nanoflowers with cytochrome C aptamer, Cas12a/crRNA, and quenched chlorin e6 (Ce6). MIDRS remained inert in circulation but disrupted mitochondrial respiration in tumor cells. Cas12a recognized mtDNA SNVs, releasing Ce6 to restore photosensitivity. Laser irradiation generated ROS, damaging mitochondria and activating the cGAS-STING pathway to enhance immune response [76]. (Reproduced with permission, copyright 2023, Science.) (c) PEG and TPP functionalized the 2D WS2 nanosheets to load glycolysis inhibitor FX11. FX11@TPEG-WS2 targeted mitochondria via TPP and induced apoptosis by disrupting glycolysis under ultrasound [90]. (Reproduced with permission, copyright 2023, Wiley-VCH.) (d) TDNs-G-TPP targeted mitochondrial energy metabolism, inhibiting aerobic respiration and glycolysis, reducing ATP production, and blocking lamellipodia formation to suppress migration of tumor cells [98]. (Reproduced with permission, copyright 2022, American Chemical Society.)
Paper: Organelle-oriented nanomedicines in tumor therapy: Targeting, escaping, or collaborating?. Kexin Tan, et al. Bioact Mater. 2025 Jul;49(NA). PMC11953998, F5
Pathway figure: Schematic illustrations showing different nano-targeting systems achieving precise mitochondrial localization and killing tumor cells through mtDNA perturbation (a–b) and metabolism disruption (c–d)
